GQ1b
KEGG glycan G00117
Also called: (Gal)2 (GalNAc)1 (Glc)1 (Neu5Ac)4 (Cer)1

## Properties
Mass: 1854.7 (Cer)
Composition: (Gal)2 (GalNAc)1 (Glc)1 (Neu5Ac)4 (Cer)1

## Pathways
Glycosphingolipid biosynthesis - ganglio series (map00604)
Metabolic pathways (map01100)

## Classification
Lipids > SP  Sphingolipids > SP06 Acidic glycosphingolipids > SP0601 Gangliosides

## Comment
Same as: C06139

## Cross-references
CCSD
GlyTouCan: G18625KA
LIPIDMAPS: LMSP0601AV00
JCGGDB: JCGG-STR004466
GlycoEpitope: EP0069 EP0308 EP0326
